Vps41 (MGI:MGI:1929215)
GO-CAM causal activity model. Organism: Mus musculus.

Annotated activities:
- Vps41 has microtubule binding [PMID 14668490]
- Vps41 has protein binding; input Vps18 [PMID 14668490]
Other statements:
- Vps41 (located in early endosome) [PMID 14668490]
- Vps41 (located in late endosome) [PMID 14668490]
- Vps41 (located in microtubule cytoskeleton) [PMID 14668490]